Organism: Mus musculus

Receptors in cell-cell communication lists:
Prlhr (Prolactin-releasing peptide receptor): listed by Baccin 2020, Cain 2020, CellChatDB v2, CellTalkDB, ConnectomeDB2025, LIANA mouse consensus, NicheNet v1, Skelly 2018, Yuzwa 2016; [this ligand] signalling; secreted signaling; KEGG: mmu04080; inferred from the human pair; other ligand; curators' verdict: not expressed; PMID 10475064, 11030716, 9607765, 12606605
Npffr1: listed by ConnectomeDB2025; inferred from the human pair; PMID 23911743
Npffr2 (Neuropeptide FF receptor 2): listed by ConnectomeDB2025; inferred from the human pair; PMID 23911743

Ligand: Prlh